Kulyashov2020 - Genome-Scale Metabolic Model for Geobacillus icigianus (BioModels BIOMD0000001091): Purine metabolism
Organism: Geobacillus icigianus
62 reactions and 89 genes.
The model assigns no subsystems; reactions are grouped by the KEGG pathway of their KEGG reaction, so a group may be only a fragment of its pathway.

- ATP + H2O => ADP + H+ + Phosphate in the cytosol. ATP phosphohydrolase (EC 3.6.3.21, 3.6.3.29, 3.6.1.15, 3.6.3.15, 3.6.3.25, 3.6.3.10, 3.6.4.6, 3.6.3.4, 3.6.3.5, 3.6.4.9, 3.6.3.47, 3.6.3.38, 3.6.4.4, 3.6.3.48, 3.6.3.2, 3.6.4.3, 3.6.4.12, 3.6.3.14, 3.6.3.11, 3.6.3.33, 3.6.3.35, 3.6.3.1, 3.6.1.8, 3.6.3.54, 3.6.1.3, 3.6.3.53, 3.6.3.44, 3.6.4.11, 3.6.3.16, 3.6.3.36, 3.6.3.12, 3.6.3.20, 3.6.3.19, 3.6.3.30, 3.6.3.31, 3.6.3.6, 3.6.3.9, 3.6.3.7, 3.6.4.2, 3.6.4.10, 3.6.3.43, 3.6.3.51, 3.6.3.23, 3.6.3.17, 3.6.4.7, 3.6.4.1, 3.6.3.46, 3.6.3.28, 3.6.3.34, 3.6.3.37, 3.6.3.55, 3.6.3.3, 3.6.3.8, 3.6.3.50, 3.6.4.8, 3.6.3.52, 3.6.3.27, 3.6.3.41, 3.6.3.39, 3.6.1.5, 3.6.3.26, 3.6.3.32, 3.6.3.24, 3.6.3.42, 3.6.3.49, 3.6.4.13, 3.6.4.5, 3.6.3.22, 3.6.3.40, 3.6.3.18), encoded by KFX33307.1 or EP10_06500 or (KFX32340.1 and KFX36605.1 and KFX35869.1 and KFX35470.1).
- ATP + Pyruvate <=> ADP + H+ + Phosphoenolpyruvate in the cytosol. ATP:pyruvate 2-O-phosphotransferase (EC 2.7.1.40), encoded by KFX34224.1 and EP10_07300.
- AMP + ATP + H+ <=> 2 ADP in the cytosol. ATP:AMP phosphotransferase (EC 2.7.4.3), encoded by (EP10_11660 and KFX32711.1) or KFX36737.1.
- 5'-Phosphoribosyl-4-carboxy-5-aminoimidazole + H+ => AIR + CO2 in the cytosol. 1-(5-phospho-D-ribosyl)-5-amino-4-imidazolecarboxylate carboxy-lyase (EC 4.1.1.21), encoded by (EP10_03125 and EP10_03130) or EP10_03125 or EP10_03130.
- ATP + 5'-Phosphoribosylformylglycinamidine <=> ADP + AIR + H+ + Phosphate in the cytosol. 2-(Formamido)-N1-(5-phosphoribosyl)acetamidine cyclo-ligase (ADP-forming) (EC 6.3.3.1), encoded by EP10_03090 or EP10_03090.
- dGMP + H2O => Deoxyguanosine + Phosphate in the cytosol. 2'-Deoxyguanosine 5'-monophosphate phosphohydrolase (EC 3.1.3.5), encoded by KFX35532.1 and EP10_11315 and KFX32882.1.
- Deoxyguanosine + Phosphate <=> deoxyribose-1-phosphate + Guanine in the cytosol. Deoxyguanosine:orthophosphate ribosyltransferase (EC 2.4.2.4, 2.4.2.1), encoded by EP10_18360 and EP10_08475 and KFX30931.1.
- Deoxyadenosine + Phosphate <=> deoxyribose-1-phosphate + Adenine in the cytosol. Deoxyadenosine:orthophosphate ribosyltransferase (EC 2.4.2.1), encoded by EP10_18360 and EP10_08475 and KFX30931.1.
- Deoxyinosine + Phosphate <=> deoxyribose-1-phosphate + HYXN in the cytosol. Deoxyinosine:orthophosphate ribosyltransferase (EC 2.4.2.4, 2.4.2.1), encoded by EP10_18360 and EP10_08475 and KFX30931.1.
- HYXN + PRPP => H+ + IMP + PPi in the cytosol. IMP:diphosphate phospho-D-ribosyltransferase (EC 2.4.2.8), encoded by EP10_14975.
- L-Aspartate + GTP + IMP => Adenylosuccinate + GDP + 2 H+ + Phosphate in the cytosol. IMP:L-aspartate ligase (GDP-forming) (EC 6.3.4.4), encoded by KFX36606.1 and EP10_01025.
- Adenylosuccinate <=> AMP + Fumarate in the cytosol. N6-(1,2-dicarboxyethyl)AMP AMP-lyase (fumarate-forming) (EC 4.3.2.2), encoded by (KFX35724.1 and EP10_03120) or (KFX35724.1 and EP10_03120).
- SAICAR <=> AICAR + Fumarate + H+ in the cytosol. 1-(5'-Phosphoribosyl)-5-amino-4-(N-succinocarboxamide)-imidazole AMP-lyase (EC 4.3.2.2), encoded by (KFX35724.1 and EP10_03120) or (KFX35724.1 and EP10_03120).
- 10-Formyltetrahydrofolate + AICAR <=> FAICAR + Tetrahydrofolate in the cytosol. 10-Formyltetrahydrofolate:5'-phosphoribosyl-5-amino-4-imidazolecarboxamide formyltransferase (EC 2.1.2.3), encoded by EP10_03080 and KFX35716.1.
- H2O + IMP <=> FAICAR in the cytosol. IMP 1,2-hydrolase (decyclizing) (EC 2.1.2.3, 3.5.4.10), encoded by EP10_03080 and KFX35716.1.
- 10-Formyltetrahydrofolate + GAR <=> N-Formyl-GAR + H+ + Tetrahydrofolate in the cytosol. 10-Formyltetrahydrofolate:5'-phosphoribosylglycinamide formyltransferase (EC 2.1.2.2), encoded by (EP10_03085 and KFX35717.1) or (EP10_03085 and KFX35717.1).
- ATP + N-Formyl-GAR + L-Glutamine + H2O => ADP + 5'-Phosphoribosylformylglycinamidine + L-Glutamate + H+ + Phosphate in the cytosol. 5'-Phosphoribosylformylglycinamide:L-glutamine amido-ligase (ADP-forming) (EC 6.3.5.3), encoded by EP10_03105 and EP10_03100 and EP10_03110.
- H2O + IMP => Inosine + Phosphate in the cytosol. Inosine 5'-monophosphate phosphohydrolase (EC 3.1.3.99, 3.1.3.5), encoded by KFX35532.1 and EP10_11315 and KFX32882.1.
- Inosine + Phosphate <=> HYXN + Ribose 1-phosphate in the cytosol. inosine:phosphate alpha-D-ribosyltransferase (EC 2.4.2.15, 2.4.2.1), encoded by EP10_18360 and EP10_08475 and KFX30931.1.
- H2O + HYXN + NAD <=> H+ + NADH + XAN in the cytosol. hypoxanthine:NAD+ oxidoreductase (EC 1.17.1.4), encoded by EP10_03345 or EP10_03350 or EP10_03355.
- H2O + NAD + XAN => H+ + NADH + Urate in the cytosol. xanthine:NAD+ oxidoreductase (EC 1.1.1.204, 1.17.1.4), encoded by EP10_03355 and EP10_03350 and EP10_03345.
- Urate-3-ribonucleoside + Phosphate <=> Ribose 1-phosphate + Urate in the cytosol. urate-3-ribonucleoside:phosphate D-ribosyltransferase (EC 2.4.2.16), encoded by EP10_18355.
- Guanosine + Phosphate <=> Guanine + Ribose 1-phosphate in the cytosol. guanosine:phosphate alpha-D-ribosyltransferase (EC 2.4.2.15, 2.4.2.1), encoded by EP10_18360 and EP10_08475 and KFX30931.1.
- Guanine + PRPP => GMP + H+ + PPi in the cytosol. GMP:diphosphate 5-phospho-alpha-D-ribosyltransferase (EC 2.4.2.22, 2.4.2.8, 2.4.2.7), encoded by EP10_14975.
- GMP + H2O => Guanosine + Phosphate in the cytosol. Guanosine 5'-monophosphate phosphohydrolase (EC 3.1.3.5), encoded by KFX35532.1 and EP10_11315 and KFX32882.1.
- ATP + GMP + H+ <=> ADP + GDP in the cytosol. ATP:GMP phosphotransferase (EC 2.7.4.8), encoded by (EP10_01275 and KFX36466.1) or (EP10_01275 and KFX36466.1).
- Guanine + H2O + H+ => NH3 + XAN in the cytosol. Guanine aminohydrolase (EC 3.5.4.3), encoded by KFX35852.1.
- PRPP + XAN => H+ + PPi + XMP in the cytosol. XMP:pyrophosphate phosphoribosyltransferase (EC 2.4.2.22, 2.4.2.8), encoded by EP10_14975 or (KFX32421.1 and EP10_12700).
- H2O + XMP => Phosphate + Xanthosine in the cytosol. Xanthosine 5'-phosphate phosphohydrolase (EC 3.1.3.5), encoded by KFX35532.1 and EP10_11315 and KFX32882.1.
- Phosphate + Xanthosine <=> Ribose 1-phosphate + XAN in the cytosol. Xanthosine:orthophosphate ribosyltransferase (EC 2.4.2.-, 2.4.2.1), encoded by EP10_18360 and EP10_08475 and KFX30931.1.
- Adenosine + Phosphate <=> Adenine + Ribose 1-phosphate in the cytosol. Adenosine:phosphate alpha-D-ribosyltransferase (EC 2.4.2.1), encoded by EP10_18360 and EP10_08475 and KFX30931.1.
- Adenine + H2O + H+ => HYXN + NH3 in the cytosol. Adenine aminohydrolase (EC 3.5.4.2), encoded by KFX35713.1 and EP10_03060.
- Adenine + PRPP => AMP + H+ + PPi in the cytosol. AMP:diphosphate phospho-D-ribosyltransferase (EC 2.4.2.8, 2.4.2.7), encoded by KFX36284.1 and EP10_01715.
- Ribose 1-phosphate <=> ribose-5-phosphate in the cytosol. D-Ribose 1,5-phosphomutase (EC 5.4.2.2, 5.4.2.7), encoded by EP10_18365 and KFX30932.1.
- ATP + ribose-5-phosphate <=> AMP + H+ + PRPP in the cytosol. ATP:D-ribose-5-phosphate diphosphotransferase (EC 2.7.6.1), encoded by KFX31563.1 and EP10_15085.
- L-Glutamine + H2O + PRPP => L-Glutamate + H+ + PPi + 5-Phosphoribosylamine in the cytosol. 5-phosphoribosylamine:diphosphate phospho-alpha-D-ribosyltransferase (glutamate-amidating) (EC 2.4.2.14), encoded by (EP10_03095 and KFX35719.1) or (EP10_12355 and KFX32676.1).
- ATP + Glycine + 5-Phosphoribosylamine => ADP + GAR + H+ + Phosphate in the cytosol. 5-Phospho-D-ribosylamine:glycine ligase (ADP-forming) (EC 6.3.4.13), encoded by EP10_03075 and KFX35715.1.
- H2O + IMP + NAD <=> H+ + NADH + XMP in the cytosol. IMP:NAD+ oxidoreductase (EC 1.1.1.205), encoded by KFX31650.1 and EP10_02670.
- ATP + GDP <=> ADP + GTP in the cytosol. ATP:GDP phosphotransferase (EC 2.7.4.6), encoded by KFX32670.1 and EP10_12325.
- AMP + H2O => Adenosine + Phosphate in the cytosol. Adenosine 5'-monophosphate phosphohydrolase (EC 3.1.3.5), encoded by KFX35532.1 and EP10_11315 and KFX32882.1.
- Adenosine + ATP <=> ADP + AMP + H+ in the cytosol. ATP:adenosine 5'-phosphotransferase (EC 2.7.1.20, 2.7.1.74), encoded by EP10_07240 and KFX34213.1.
- Adenosine + H2O + H+ => Inosine + NH3 in the cytosol. Adenosine aminohydrolase (EC 3.5.4.4), encoded by KFX35852.1.
- ATP + dGMP + H+ <=> ADP + dGDP in the cytosol. ATP:dGMP phosphotransferase (EC 2.7.4.8, 2.7.4.12), encoded by (EP10_01275 and KFX36466.1) or (EP10_01275 and KFX36466.1).
- ATP + dGDP <=> ADP + dGTP in the cytosol. ATP:dGDP phosphotransferase (EC 2.7.4.6), encoded by KFX32670.1 and EP10_12325.
- 5'-Phosphoribosyl-4-carboxy-5-aminoimidazole + L-Aspartate + ATP => SAICAR + ADP + H+ + Phosphate in the cytosol. 1-(5-Phosphoribosyl)-5-amino-4-carboxyimidazole:L-aspartate ligase (ADP-forming) (EC 6.3.2.6), encoded by (KFX35723.1 and EP10_03115) or EP10_03090.
- ATP + IDP <=> ADP + ITP in the cytosol. ATP:IDP phosphotransferase (EC 2.7.4.6), encoded by KFX32670.1 and EP10_12325.
- ADPribose + H2O => AMP + 2 H+ + ribose-5-phosphate in the cytosol. ADP-ribose ribophosphohydrolase (EC 3.6.1.53, 3.6.1.21, 3.6.1.13, 3.6.1.-), encoded by EP10_18395 and KFX30938.1.
- ADP + trdrd => dADP + H2O + trdox in the cytosol. 2'-Deoxyadenosine 5'-diphosphate:oxidized-thioredoxin 2'-oxidoreductase (EC 1.17.4.1), encoded by EP10_08150 or EP10_08145.
- ATP + dAMP + H+ <=> ADP + dADP in the cytosol. ATP:dAMP phosphotransferase (EC 2.7.4.11, 2.7.4.3), encoded by (EP10_11660 and KFX32711.1) or KFX36737.1.
- ATP + dADP <=> ADP + dATP in the cytosol. ATP:dADP phosphotransferase (EC 2.7.4.6), encoded by KFX32670.1 and EP10_12325.
- ATP + Sulfate <=> APS + PPi in the cytosol. ATP:sulfate adenylyltransferase (EC 2.7.7.4), encoded by EP10_10525.
- APS + ATP <=> ADP + H+ + 3-phosphoadenylylsulfate in the cytosol. ATP:adenylylsulfate 3'-phosphotransferase (EC 2.7.1.25), encoded by KFX32986.1 and EP10_10530.
- ATP + GTP <=> AMP + Guanosine 5'-triphosphate,3'-diphosphate + 2 H+ in the cytosol. ATP:GTP 3'-diphosphotransferase (EC 2.7.6.5), encoded by EP10_01705 or (EP10_05010 and KFX35091.1).
- ATP => cAMP + H+ + PPi in the cytosol. ATP diphosphate-lyase (cyclizing; 3',5'-cyclic-AMP-forming) (EC 4.6.1.1), encoded by (KFX35093.1 and EP10_05020) or (KFX35093.1 and EP10_05020).
- H2O + 2 H+ + Urea => CO2 + 2 NH3 in the cytosol. Urea amidohydrolase (EC 3.5.1.5), encoded by (EP10_06165 and EP10_06160 and EP10_06170) or (KFX34710.1 and EP10_06145 and KFX34712.1 and KFX34711.1 and KFX34709.1 and EP10_06155 and EP10_06140 and EP10_06150).
- dAMP + H2O => Deoxyadenosine + Phosphate in the cytosol. 2'-Deoxyadenosine 5'-monophosphate phosphohydrolase (EC 3.1.3.5), encoded by KFX35532.1 and EP10_11315 and KFX32882.1.
- Deoxyadenosine + H2O + H+ => Deoxyinosine + NH3 in the cytosol. Deoxyadenosine aminohydrolase (EC 3.5.4.4), encoded by KFX35852.1.
- GDP + trdrd => dGDP + H2O + trdox in the cytosol. 2'-Deoxyguanosine 5'-diphosphate:oxidized-thioredoxin 2'-oxidoreductase (EC 1.17.4.1), encoded by EP10_08150 or EP10_08145.
- 5-Hydroxyisourate + H2O => 5-Hydroxy-2-oxo-4-ureido-2,5-dihydro-1H-imidazole-5-carboxylate + H+ in the cytosol. 5-hydroxyisourate amidohydrolase (EC 3.5.2.17), encoded by EP10_14805 and KFX31713.1.
- 5-Hydroxy-2-oxo-4-ureido-2,5-dihydro-1H-imidazole-5-carboxylate => CO2 + (R)-Allantoin in the cytosol. rxn04457, no gene assigned.
- Allantoate + H2O + 2 H+ => CO2 + NH3 + Ureidoglycine in the cytosol. allantoate amidinohydrolase (decarboxylating) (EC 3.5.3.9), encoded by KFX31978.1.
- H2O + Ureidoglycine <=> NH3 + Ureidoglycolate in the cytosol. Ureidoglycine aminohydrolase (EC 3.5.3.26, 3.5.3.-), encoded by KFX31978.1.